Gamma-aminobutyric acid receptor subunit alpha-4 (gene GABRA4, UniProt P20237, BMDBP01857)

Organism: Bos taurus
Type: enzyme
General function: Involved in chloride channel activity
Specific function: GABA, the major inhibitory neurotransmitter in the vertebrate brain, mediates neuronal inhibition by binding to the GABA/benzodiazepine receptor and opening an integral chloride channel.

Associated metabolites:
Gamma-Aminobutyric acid; Chlorine